Organism: Bacillus velezensis (strain DSM 23117 / BGSC 10A6 / LMG 26770 / FZB42) (Bacillus amyloliquefaciens subsp. plantarum)

Sub-pathway: deamido-NAD(+) from nicotinate D-ribonucleotide
Step 1 of 1: Probable nicotinate-nucleotide adenylyltransferase, gene nadD (RBAM_023940), UniProt A7Z6X8, EC 2.7.7.18
  nicotinate beta-D-ribonucleotide + ATP + H(+) = deamido-NAD(+) + diphosphate [RHEA:22860]
  Function: Catalyzes the reversible adenylation of nicotinate mononucleotide (NaMN) to nicotinic acid adenine dinucleotide (NaAD).
  Evidence for the pathway: by sequence model

Sub-pathway: NAD(+) from deamido-NAD(+) (ammonia route)
Step 1 of 1: NH(3)-dependent NAD(+) synthetase, gene nadE (RBAM_003360), UniProt A7Z159, EC 6.3.1.5
  deamido-NAD(+) + NH4(+) + ATP = AMP + diphosphate + NAD(+) + H(+) [RHEA:21188]
  Function: Catalyzes the ATP-dependent amidation of deamido-NAD to form NAD. Uses ammonia as a nitrogen source.
  Evidence for the pathway: by sequence model

Sub-pathway: quinolinate from iminoaspartate
Step 1 of 1: Quinolinate synthase, gene nadA (RBAM_024900), UniProt A7Z774, EC 2.5.1.72
  iminosuccinate + dihydroxyacetone phosphate => quinolinate + phosphate + 2 H2O + H(+) [RHEA:25888]
  Cofactors: [4Fe-4S] cluster
  Location: Cytoplasm
  Function: Catalyzes the condensation of iminoaspartate with dihydroxyacetone phosphate to form quinolinate.
  Evidence for the pathway: by sequence model

Pathway: NAD(+) biosynthesis (cofactor biosynthesis) in Bacillus velezensis (strain DSM 23117 / BGSC 10A6 / LMG 26770 / FZB42) (Bacillus amyloliquefaciens subsp. plantarum).
